# PIGX, phosphatidylinositol glycan anchor biosynthesis, class X (Homo sapiens)

Lipid-related gene in the LIPID MAPS Proteome Database (LMP004978). Gene ID 54965. UniProt Q8TBF5.

Synonyms: PIG-X
Alternate names: phosphatidylinositol-glycan biosynthesis class X protein; GPI-mannosyltransferase subunit
Map Location: 3q29
Summary: This gene encodes a type I transmembrane protein in the endoplasmic reticulum (ER). The protein is an essential component of glycosylphosphatidylinositol-mannosyltransferase I, which transfers the first of the four mannoses in the GPI-anchor precursors during GPI-anchor biosynthesis. Studies in rat indicate that the protein is translated from a non-AUG translation initiation site. Alternative splicing results in multiple transcript variants. [provided by RefSeq, Oct 2009]
Function: Essential component of glycosylphosphatidylinositol- mannosyltransferase 1 which transfers the first of the 4 mannoses in the GPI-anchor precursors during GPI-anchor biosynthesis. Probably acts by stabilizing the mannosyltransferase PIGM (By similarity).
Pathway: Glycolipid biosynthesis; glycosylphosphatidylinositol- anchor biosynthesis.
Ptm: N-glycosylated.
Similarity: Belongs to the PIGX family.
Subcellular Location: Endoplasmic reticulum membrane {ECO
Subunit: Interacts with PIGM.
KEGG pathways: Glycosylphosphatidylinositol(GPI)-anchor biosynthesis; Metabolic pathways
Reactome pathways: Synthesis of glycosylphosphatidylinositol (GPI)
GO process: cellular protein metabolic process (TAS); C-terminal protein lipidation (TAS); post-translational protein modification (TAS); preassembly of GPI anchor in ER membrane (TAS)
GO component: endoplasmic reticulum membrane (TAS); integral component of membrane (IEA)
Domains: Glycosylphosphatidylinositol-mannosyltransferase I, PIG-X/PBN1